DVU0569 regulon
Desulfovibrio vulgaris str. Miyazaki F, RegPrecise 3

Biological process: Amino acid metabolism
Regulator family: Fis
Regulator locus tag: DvMF_2153
Regulog: DVU0569 - Desulfovibrionales
Regulator type: Transcription factor
Regulation mode: activator
Size: 1 genes in 1 operons
Method: comparative genomics reconstruction; positions are relative to the first gene's start codon

Regulated operons:
Operon ald
  Sites: TGGTCTGAAAACTTTCCA at -373 (score 5); CGGTCTGAAATGTTTCCA at -354 (score 4.7); TGGTCTGATTTATTTCCA at -287 (score 5.6)
  ald (DvMF_2154): Alanine dehydrogenase (EC 1.4.1.1)
